Reaction: L-Glutamate + 5-Formyltetrahydrofolate <-> 5,6,7,8-Tetrahydrofolate + N-Formyl-L-glutamate (SABIO-RK)